# Itch-Tax1bp1-Tnfaip3-Rnf11 complex
Organism: Mus musculus
Source: CORUM 5.0

Subunits:
Itch
Rnf11
Tax1bp1
Tnfaip3